PHB byosynthesis in Plasmodium cynomolgi strain B
Subsystem of iAM_Pc455, a genome-scale metabolic model of Plasmodium cynomolgi strain B. It holds 1 reaction and 1 gene.
The model file names no subsystems; reactions are grouped by the subsystem or pathway that their identifiers have in BiGG, VMH, KEGG or MetaCyc, so a group may be only a fragment of its pathway.

1. Acetoacetyl CoA reductase (AACOAR_syn), EC 1.1.1.36
   Acetoacetyl-CoA + H+ + Nicotinamide adenine dinucleotide phosphate - reduced <-> (R)-3-Hydroxybutyryl-CoA + Nicotinamide adenine dinucleotide phosphate  (cytosol)
   Genes: PCYB_113190